KEGG pathway: Ubiquinone and other terpenoid-quinone biosynthesis

88 reactions in ModelSEED biochemistry, ordered through shared intermediates.

1. rxn00527 | L-tyrosine:2-oxoglutarate aminotransferase | 2-Oxoglutarate + L-Tyrosine <=> L-Glutamate + p-hydroxyphenylpyruvate | EC 2.6.1.1, 2.6.1.5, 2.6.1.57, 2.6.1.9; dG'0 0.1 +/- 0.0 kcal/mol (openTECR)
2. rxn01827 | 4-Hydroxyphenylpyruvate:oxygen oxidoreductase (hydroxylating,decarboxylating) | O2 + p-hydroxyphenylpyruvate => CO2 + Homogentisate | EC 1.13.11.27
3. rxn07331 | phytyl-diphosphate:homogentisate phytyltransferase (decarboxylating) | H+ + Homogentisate + Phytyl diphosphate => CO2 + PPi + 2-Methyl-6-phytylquinol | EC 2.5.1.-, 2.5.1.115
4. rxn07332 | R07501 | S-Adenosyl-L-methionine + 2-Methyl-6-phytylquinol => S-Adenosyl-homocysteine + H+ + 2,3-Dimethyl-5-phytylquinol | EC 2.1.1.-, 2.1.1.295
5. rxn07333 | R07502 | 2,3-Dimethyl-5-phytylquinol => gamma-Tocopherol | EC 5.5.1.24
6. rxn05004 | S-adenosyl-L-methionine:gamma-tocopherol 5-O-methyltransferase | S-Adenosyl-L-methionine + gamma-Tocopherol <=> S-Adenosyl-homocysteine + H+ + Vitamin E | EC 2.1.1.95
7. rxn07339 | R07508 | beta-Tocopherol <=> Vitamin E
8. rxn00966 | chorismate pyruvate-lyase (4-hydroxybenzoate-forming) | Chorismate => Pyruvate + 4-Hydroxybenzoate | EC 4.1.3.40
9. rxn00967 | UDP-glucose:4-hydroxybenzoate 4-O-beta-D-glucosyltransferase | UDP-glucose + 4-Hydroxybenzoate => UDP + H+ + 4-(beta-D-Glucosyloxy)benzoate | EC 2.4.1.194; dG'0 -18.4 +/- 0.5 kcal/mol (eQuilibrator)
10. rxn01258 | chorismate hydroxymutase | Chorismate <=> Isochorismate | EC 5.4.4.2, 5.4.99.6; dG'0 0.2 +/- 0.1 kcal/mol (openTECR)
11. rxn11702 | 2-succinyl-5-enolpyruvyl-6-hydroxy-3-cyclohexene-1-carboxylate synthase | 2-Oxoglutarate + H+ + Isochorismate <=> CO2 + 2-Succinyl-5-enolpyruvyl-6-hydroxy-3-cyclohexene-1-carboxylate | EC 2.2.1.9
12. rxn11703 | 2-succinyl-6-hydroxy-2,4-cyclohexadiene-1-carboxylate synthase | 2-Succinyl-5-enolpyruvyl-6-hydroxy-3-cyclohexene-1-carboxylate => Pyruvate + SHCHC | EC 4.2.99.20
13. rxn02832 | (1R,6R)-6-hydroxy-2-succinylcyclohexa-2,4-diene-1-carboxylate hydrolyase (2-succinylbenzoate-forming) | SHCHC => H2O + Succinylbenzoate | EC 4.2.1.113
14. rxn02831 | O-Succinylbenzoate:CoA ligase (AMP-forming) | ATP + CoA + Succinylbenzoate <=> PPi + AMP + Succinylbenzoyl-CoA | EC 6.2.1.26; dG'0 -3.2 +/- 1.6 kcal/mol (dGPredictor)
15. rxn05024 | 4-(2-carboxyphenyl)-4-oxobutanoyl-CoA dehydratase (cyclizing) | H+ + Succinylbenzoyl-CoA => H2O + 1,4-Dihydroxy-2-naphthoyl-CoA | EC 4.1.3.36
16. rxn05023 | 1,4-dihydroxy-2-naphthoyl-CoA hydrolase | H2O + 1,4-Dihydroxy-2-naphthoyl-CoA => CoA + H+ + 1-4-Dihydroxy-2-naphthoate | EC 3.1.2.28; dG'0 -6.9 +/- 0.4 kcal/mol (eQuilibrator)
17. rxn04673 | R06858 | 1-4-Dihydroxy-2-naphthoate + Phytyl diphosphate => CO2 + PPi + H+ + Demethylphylloquinone | EC 2.5.1.-
18. rxn04674 | R06859 | S-Adenosyl-L-methionine + Demethylphylloquinone <=> S-Adenosyl-homocysteine + H+ + Vitamin K1 | EC 2.1.1.163
19. rxn02509 | 2-methyl-3-phytyl-1,4-naphthoquinone:oxidized-dithiothreitol oxidoreductase | H2O + Oxidized dithiothreitol + Vitamin K1 <=> Dithiothreitol + Vitamin K1 oxide | EC 1.1.4.1
20. rxn12005 | peptidyl-glutamate 4-carboxylase (2-methyl-3-phytyl-1,4-naphthoquinone-epoxidizing) | H2O + H+ + Vitamin K1 oxide + Gla protein <=> O2 + CO2 + Phytonadiol + Gla protein precursor | EC 4.1.1.90
21. rxn36857 | quinone reductase | NADH + H+ + Vitamin K1 <=> NAD + Phytonadiol | EC 1.6.5.2
22. rxn01611 | trans-cinnamate,NADPH:oxygen oxidoreductase (4-hydroxylating) | NADPH + O2 + H+ + (E)-Cinnamate => H2O + NADP + 4-Coumarate | EC 1.14.13.11
23. rxn01182 | 4-Coumarate:CoA ligase (AMP-forming) | ATP + CoA + 4-Coumarate <=> PPi + AMP + 4-Coumaroyl-CoA | EC 6.2.1.12; dG'0 -2.8 +/- 0.4 kcal/mol (eQuilibrator)
24. rxn15780 | R08767 | H2O + NAD + CoA + 4-Coumaroyl-CoA <=> NADH + Acetyl-CoA + H+ + 4-Hydroxybenzoyl-CoA | dG'0 -0.6 +/- 0.6 kcal/mol (eQuilibrator)
25. rxn00965 | 4-Hydroxybenzoyl-CoA hydrolase | H2O + 4-Hydroxybenzoyl-CoA => CoA + H+ + 4-Hydroxybenzoate | EC 3.1.2.23; dG'0 -8.0 +/- 0.4 kcal/mol (eQuilibrator)
26. rxn03893 | all-trans-octaprenyl-diphosphate:4-hydroxybenzoate 3-octaprenyltransferase | 4-Hydroxybenzoate + Farnesylfarnesylgeraniol => PPi + 3-Octaprenyl-4-hydroxybenzoate | EC 2.5.1.-, 2.5.1.39
27. rxn03393 | 3-octaprenyl-4-hydroxybenzoate carboxy-lyase | H+ + 3-Octaprenyl-4-hydroxybenzoate => CO2 + 2-Octaprenylphenol | EC 4.1.1.-
28. rxn03394 | R04987 | NADPH + O2 + H+ + 2-Octaprenylphenol => H2O + NADP + 2-Octaprenyl-6-hydroxyphenol | EC 1.14.13.-
29. rxn03395 | S-adenosyl-L-methionine:3-(all-trans-octaprenyl)benzene-1,2-diol 2-O-methyltransferase | S-Adenosyl-L-methionine + 2-Octaprenyl-6-hydroxyphenol <=> S-Adenosyl-homocysteine + H+ + 2-Octaprenyl-6-methoxyphenol | EC 2.1.1.222
30. rxn03396 | R04989 | NADPH + O2 + 2-Octaprenyl-6-methoxyphenol => H2O + NADP + H+ + 2-Octaprenyl-6-methoxy-1,4-benzoquinone | EC 1.14.13.-
31. rxn03397 | UDP-L-rhamnose:flavonol-3-O-D-glucoside L-rhamnosyltransferase | S-Adenosyl-L-methionine + 2-Octaprenyl-6-methoxy-1,4-benzoquinone <=> S-Adenosyl-homocysteine + H+ + 2-Octaprenyl-3-methyl-6-methoxy-1,4-benzoquinone | EC 2.1.1.201
32. rxn04139 | 2-Octaprenyl-3-methyl-6-methoxy-1,4-benzoquinone ,NADPH2:oxygen oxidoreductase | NADPH + O2 + H+ + 2-Octaprenyl-3-methyl-6-methoxy-1,4-benzoquinone => H2O + NADP + 2-Octaprenyl-3-methyl-5-hydroxy-6-methoxy-1,4-benzoquinone | EC 1.14.13.-
33. rxn11946 | R05614 | S-Adenosyl-L-methionine + 2-Octaprenyl-3-methyl-5-hydroxy-6-methoxy-1,4-benzoquinone <=> S-Adenosyl-homocysteine + H+ + Ubiquinone-8 | EC 2.1.1.64
34. rxn03754 | R05454 | H2O + Spirodilactone => 2 H+ + Succinylbenzoate
35. rxn03755 | R05455 | CoA + Spirodilactone => H+ + Succinylbenzoyl-CoA
36. rxn05003 | S-adenosyl-L-methionine:2-nonaprenyl-3-methyl-5-hydroxy-6-methoxy-1,4-benzoquinone 3-O-methyltransferase | S-Adenosyl-L-methionine + 3-Demethylubiquinone-9 <=> S-Adenosyl-homocysteine + Ubiquinone-9 | EC 2.1.1.64
37. rxn11642 | 4-hydroxy-3-polyprenylbenzoate carboxy-lyase | CO2 + 2-Polyprenylphenol <=> H+ + 4-Hydroxy-3-polyprenylbenzoate | EC 4.1.1.-
38. rxn15781 | R08770 | O2 + 4-Hydroxy-3-polyprenylbenzoate <=> 3-Polyprenyl-4,5-dihydroxybenzoate
39. rxn14042 | S-adenosyl-L-methionine:3-Polyprenyl-4,5-dihydroxylate 5-O-methyltransferase | S-Adenosyl-L-methionine + 3-Polyprenyl-4,5-dihydroxybenzoate <=> S-Adenosyl-homocysteine + H+ + 3-Polyprenyl-4-hydroxy-5-methoxybenzoate | EC 2.1.1.114
40. rxn14114 | 3-polyprenyl-4-hydroxy-5-methoxybenzoate carboxy-lyase (2-polyprenyl-6-methoxyphenol-forming) | H+ + 3-Polyprenyl-4-hydroxy-5-methoxybenzoate <=> CO2 + 2-Polyprenyl-6-methoxyphenol | EC 4.1.1.-
41. rxn15782 | R08773 | O2 + 2-Polyprenyl-6-methoxyphenol <=> H2O + 2-Polyprenyl-6-methoxy-1,4-benzoquinone | EC 1.14.13.-
42. rxn15783 | R08774 | S-Adenosyl-L-methionine + 2-Polyprenyl-6-methoxy-1,4-benzoquinone <=> S-Adenosyl-homocysteine + H+ + 2-Polyprenyl-3-methyl-6-methoxy-1,4-benzoquinone | EC 2.1.1.201
43. rxn15784 | R08775 | NADPH + O2 + 2-Polyprenyl-3-methyl-6-methoxy-1,4-benzoquinone <=> H2O + NADP + 2-Polyprenyl-3-methyl-5-hydroxy-6-methoxy-1,4-benzoquinone | EC 1.14.13.-
44. rxn15785 | R08781 | S-Adenosyl-L-methionine + 2-Polyprenyl-3-methyl-5-hydroxy-6-methoxy-1,4-benzoquinone <=> S-Adenosyl-homocysteine + Q | EC 2.1.1.114, 2.1.1.64
45. rxn14385 | 2-polyprenylphenol,NADPH:oxygen oxidoreductase (6-hydroxylating) | NADPH + O2 + H+ + 2-Polyprenylphenol <=> H2O + NADP + 3-Polyprenylcatechol
46. rxn14029 | S-adenosyl-L-methionine:3-polyprenylcatechol 1-O-methyltransferase | S-Adenosyl-L-methionine + 3-Polyprenylcatechol <=> S-Adenosyl-homocysteine + H+ + 2-Polyprenyl-6-methoxyphenol | EC 2.1.1.-, 2.1.1.222
47. rxn15755 | R08589 | 1,4-Dihydroxy-6-naphthoate => Cyclic de-hypoxanthine futalosine | EC 1.14.-.-
48. rxn15757 | R08596 | 1,4-Dihydroxy-6-naphthoate <=> mql7
49. rxn11156 | NADH:menaquinone oxidoreductase | NADH + H+ + mql7 <=> NAD + Menaquinol | EC 1.6.5.2
50. rxn15779 | 3-(4-hydroxyphenyl)lactate hydro-lyase (4-coumarate-forming) | (R)-3-(4-Hydroxyphenyl)lactate <=> H2O + 4-Coumarate | EC 4.2.1.-; dG'0 0.6 +/- 0.4 kcal/mol (eQuilibrator)
51. rxn13400 | 3-(4-hydroxyphenyl)lactate hydro-lyase (4-coumarate-forming) | HPL <=> H2O + 4-Coumarate | EC 4.2.1.-; dG'0 0.6 +/- 0.4 kcal/mol (eQuilibrator)
52. rxn15911 | R09041 | Geranylhy droquinone => Geranyl-hydroxybenzoate
53. rxn15912 | geranylhydroquinone,NADPH:oxygen oxidoreductase (3''-hydroxylating) | NADPH + O2 + H+ + Geranylhy droquinone => H2O + NADP + 3''-Hydroxy-geranylhydroquinone | EC 1.14.13.116
54. rxn15913 | R09043 | 3''-Hydroxy-geranylhydroquinone => Deoxyshikonin
55. rxn15914 | R09044 | Deoxyshikonin => Shikonin
56. rxn15915 | R09045 | Geranylhy droquinone => Dihydroshikonofuran
57. rxn15916 | R09046 | Dihydroshikonofuran <=> 2 H+ + Dihydroechinofuran
58. rxn16837 | peptidyl-glutamate 4-carboxylase (menaquinone-epoxidizing) | H2O + H+ + Gla protein + 2,3-Epoxymenaquinone <=> O2 + CO2 + Menaquinol + Gla protein precursor | EC 4.1.1.90
59. rxn40410 | chorismate hydro-lyase (3-[(1-carboxyvinyl)oxy]benzoate-forming) | Chorismate => H2O + 3-[(1-Carboxyvinyl)oxy]benzoate | EC 4.2.1.151
60. rxn40411 | S-adenosyl-L-methionine:3-[(1-carboxyvinyl)-oxy]benzoate adenosyltransferase (bicarbonate-hydrolysing, 6-amino-6-deoxyfutalosine-forming) | H2O + S-Adenosyl-L-methionine + 3-[(1-Carboxyvinyl)oxy]benzoate => L-Methionine + H+ + H2CO3 + 6-amino-6-deoxyfutalosine | EC 2.5.1.120
61. rxn22791 | 6-amino-6-deoxyfutalosine hydrolase | H2O + 6-amino-6-deoxyfutalosine <=> Adenine + Dehypoxanthine futalosine | EC 3.2.2.-, 3.2.2.30; dG'0 -4.2 +/- 1.6 kcal/mol (dGPredictor)
62. rxn15754 | R08588 | Dehypoxanthine futalosine => 2 H+ + Cyclic de-hypoxanthine futalosine | EC 1.21.-.-
63. rxn02392 | 4-hydroxyphenyllactate:NAD+ oxidoreductase | NADH + H+ + p-hydroxyphenylpyruvate => NAD + HPL | EC 1.1.1.222, 1.1.1.237; dG'0 -8.3 +/- 2.1 kcal/mol (dGPredictor)
64. rxn03224 | S-adenosyl-L-methionine:3-hexaprenyl-4,5-dihydroxylate O-methyltransferase | S-Adenosyl-L-methionine + 3-Hexaprenyl-4,5-dihydroxybenzoate <=> S-Adenosyl-homocysteine + H+ + 3-Hexaprenyl-4-hydroxy-5-methoxybenzoate | EC 2.1.1.114
65. rxn04680 | R06866 | H+ + 3-Hexaprenyl-4-hydroxy-5-methoxybenzoate => CO2 + 2-Hexaprenyl-6-methoxyphenol | EC 4.1.1.-
66. rxn03390 | R04982 | O2 + 2-Hexaprenyl-6-methoxyphenol => H2O + 2-Hexaprenyl-6-methoxy-1,4-benzoquinone | EC 1.14.13.-
67. rxn03391 | R04983 | S-Adenosyl-L-methionine + 2-Hexaprenyl-6-methoxy-1,4-benzoquinone <=> S-Adenosyl-homocysteine + H+ + 2-Hexaprenyl-3-methyl-6-methoxy-1,4-benzoquinone | EC 2.1.1.201
68. rxn03392 | R04984 | NADPH + O2 + 2-Hexaprenyl-3-methyl-6-methoxy-1,4-benzoquinone => H2O + NADP + 2-Hexaprenyl-3-methyl-5-hydroxy-6-methoxy-1,4-benzoquinone | EC 1.14.13.-
69. rxn13186 | S-adenosyl-L-methionine:2-hexaprenyl-3-methyl-5-hydroxy-6-methoxy-1,4-benzoquinone 3-O-methyltransferase | S-Adenosyl-L-methionine + 2-Hexaprenyl-3-methyl-5-hydroxy-6-methoxy-1,4-benzoquinone <=> S-Adenosyl-homocysteine + Ubiquinone-6 | EC 2.1.1.114
70. rxn03894 | R05616 | 4-Hydroxybenzoate + all-trans-Hexaprenyl diphosphate => PPi + 3-Hexaprenyl-4-hydroxybenzoate | EC 2.5.1.-, 2.5.1.39
71. rxn04679 | R06865 | O2 + 3-Hexaprenyl-4-hydroxybenzoate => 3-Hexaprenyl-4,5-dihydroxybenzoate
72. rxn05034 | solanesyl-diphosphate:4-hydroxybenzoate nonaprenyltransferase | 4-Hydroxybenzoate + Solanesyl diphosphate => PPi + Nonaprenyl-4-hydroxybenzoate | EC 2.5.1.39
73. rxn06831 | S-adenosyl-L-methione:demethylmenaquinone methyltransferase | S-Adenosyl-L-methionine + 2dmmq7 <=> S-Adenosyl-homocysteine + H+ + mql7 | EC 2.1.1.163
74. rxn06943 | all-trans-polyprenyl diphosphate:1,4-dihydroxy-2-naphthoate polyprenyltransferase | 1-4-Dihydroxy-2-naphthoate + Farnesylfarnesylgeraniol <=> CO2 + PPi + 2dmmq7 | EC 2.5.1.74
75. rxn07334 | R07503 | 2-Methyl-6-phytylquinol => delta-Tocopherol
76. rxn07335 | S-adenosyl-L-methionine:delta-tocopherol 5-O-methyltransferase | S-Adenosyl-L-methionine + delta-Tocopherol => S-Adenosyl-homocysteine + H+ + beta-Tocopherol | EC 2.1.1.95
77. rxn11643 | Polyisopentenylpyrolinate:4-hydroxybenzoate nonaprenyltransferase | 4-Hydroxybenzoate + Polyprenyl diphosphate <=> PPi + H+ + 4-Hydroxy-3-polyprenylbenzoate | EC 2.5.1.-, 2.5.1.39
78. rxn11994 | NADH:phylloquinone oxidoreductase | Vitamin K1 + AH2 <=> A + Phytonadiol | EC 1.6.5.2
79. rxn14085 | all-trans-nonaprenyl-diphosphate:homogentisate nonaprenyltransferase (decarboxylating) | H+ + Homogentisate + Solanesyl diphosphate => CO2 + PPi + 2-Methyl-6-solanyl-1,4-benzoquinol | EC 2.5.1.-, 2.5.1.117
80. rxn15786 | R08783 | S-Adenosyl-L-methionine + 2-Methyl-6-solanyl-1,4-benzoquinol <=> S-Adenosyl-homocysteine + 3 H+ + Plastoquinone A | EC 2.1.1.-
81. rxn14263 | futalosine ribohydrolase | H2O + Futalosine <=> HYXN + Dehypoxanthine futalosine | EC 3.2.2.26
82. rxn39912 | dehypoxanthine futalosine:S-adenosyl-L-methionine oxidoreductase (cyclizing) | S-Adenosyl-L-methionine + Dehypoxanthine futalosine => L-Methionine + H+ + 5'-Deoxyadenosine + Cyclic de-hypoxanthine futalosine | EC 1.21.98.1, 1.21.99.2
83. rxn15907 | 4-(beta-D-glucosyloxy)benzoate glucohydrolase | D-Glucose + 4-Hydroxybenzoate => H2O + 4-(beta-D-Glucosyloxy)benzoate | EC 3.2.1.-; dG'0 -13.8 +/- 0.4 kcal/mol (eQuilibrator)
84. rxn15908 | 4-(beta-D-glucosyloxy)benzoate glucohydrolase | 4-Hydroxybenzoate + beta-D-Glucose => H2O + 4-(beta-D-Glucosyloxy)benzoate | EC 3.2.1.-; dG'0 -13.9 +/- 0.4 kcal/mol (eQuilibrator)
85. rxn15909 | 4-(beta-D-glucosyloxy)benzoate glucohydrolase | 4-Hydroxybenzoate + alpha-D-Glucose => H2O + 4-(beta-D-Glucosyloxy)benzoate | EC 3.2.1.-; dG'0 -13.9 +/- 0.4 kcal/mol (eQuilibrator)
86. rxn15910 | geranyl-diphosphate:4-hydroxybenzoate geranyltransferase | 4-Hydroxybenzoate + Geranyldiphosphate => PPi + Geranyl-hydroxybenzoate | EC 2.5.1.93
87. rxn16838 | menaquinone:oxidized-dithiothreitol oxidoreductase | Dithiothreitol + 2,3-Epoxymenaquinone <=> H2O + Oxidized dithiothreitol + mql7 | EC 1.1.4.1
88. rxn40436 | 6-amino-6-deoxyfutalosine deaminase | H2O + H+ + 6-amino-6-deoxyfutalosine => NH3 + Futalosine | EC 3.5.4.40; dG'0 -3.3 +/- 0.5 kcal/mol (eQuilibrator)